Pathway figure: P3HB, P3HB4HB, and PHBV synthesis pathway in engineered Escherichia coli
Paper: Metabolic engineering of Escherichia coli for the synthesis of polyhydroxyalkanoates using acetate as a main carbon source. Jing Chen, et al. Microb Cell Fact. 2018;17:102. PMC6029019, Fig. 1
Automatic matches of the figure's words to Homo sapiens gene names (unchecked): PTCRA

Caption: P3HB, P3HB4HB, and PHBV synthesis pathway in engineered Escherichia coli. Genes: acs, acetyl-CoA synthetase; pta, phosphotransacetylase; ackA, acetate kinase; phaA, β-ketothiolase; phaB, acetoacetyl-CoA reductase; phaC, PHA synthase; sucD, succinate semialdehyde dehydrogenase; 4hbD, 4-hydroxybutyrate dehydrogenase; orfZ, 4-hydroxybutyryl-CoA:CoA transferase; sad and gabD, succinate semialdehyde dehydrogenase of E. coli; pct, propionyl-CoA transferase; prpP, propionate permease. The reactions and intermediates shown in green are associated with 3HB precursor biosynthesis, those in gold with 4HB precursor biosynthesis, those in purple with 3HV precursor biosynthesis, and those in blue with acetate assimilation and TCA cycle
